MNXR102728: Phosphatidylinositol 4,5-bisphosphate phospholipase C (C16:0, C16:0)

Reaction: 1D-myo-inositol 1,4,5-trisphosphate (MNXM1103971) + Diacylglycerol (homo sapiens, C16:0, C16:0) (MNXM145894) = Phosphatidylinositol 4,5-bisphosphate (homo sapiens, C16:0, C16:0) (MNXM146601) + H2O (WATER)
Not balanced or not checked.
Compounds:
- 1D-myo-inositol 1,4,5-trisphosphate (MNXM1103971; chebi:203600), C6H9O15P3, charge -6, SMILES O=P([O-])([O-])O[C@@H]1[C@H](O)[C@H](O)[C@@H](OP(=O)([O-])[O-])[C@H](OP(=O)([O-])[O-])[C@H]1O
- Diacylglycerol (homo sapiens, C16:0, C16:0) (MNXM145894; biggM:dag_hs_16_0_16_0)
- Phosphatidylinositol 4,5-bisphosphate (homo sapiens, C16:0, C16:0) (MNXM146601; biggM:pail45p_hs_16_0_16_0)
- H2O (WATER; mnx:WATER), H2O, charge 0, SMILES [H]O[H]

The same reaction in each source database:
- BiGG PI45PLC_16_0_16_0 (Phosphatidylinositol 4,5-bisphosphate phospholipase C (C16:0, C16:0)): H+ + 1D myo Inositol 1 4 5 trisphosphate C6H9O15P3 + Diacylglycerol (homo sapiens, C16:0, C16:0) = H2O H2O + Phosphatidylinositol 4,5-bisphosphate (homo sapiens, C16:0, C16:0)
